Biosynthesis of tunicamycin B1 in Streptomyces chartreusis NRRL 3882

Organism: Streptomyces chartreusis NRRL 3882 (NCBI taxon 1079985)
Biosynthetic class: other, nucleoside
Locus: HQ172897.1, positions 8616-20609. Evidence linking the locus to the compound: Knock-out studies; Enzymatic assays; Heterologous expression
Annotation: completeness complete, quality questionable.

Compounds
- tunicamycin B1: C38H62N4O16, 830.4161 Da; SMILES CCCCCCCCCCCC/C=C/C(=O)N[C@@H]1[C@H]([C@H]([C@H](O[C@H]1O[C@@H]2[C@@H]([C@H]([C@@H]([C@H](O2)CO)O)O)NC(=O)C)C[C@H]([C@@H]3[C@H]([C@H]([C@@H](O3)N4C=CC(=O)NC4=O)O)O)O)O)O; bioactivity: antibacterial, antifungal, cytotoxic; database ids pubchem:56927834, chemspider:27471420

The core sugar components of tunicamycin are identical to corynetoxin, however between the two variations in lipid side chain exist.

Genes, in cluster order
- tunA (ADP94221.1; 321 aa, + strand): tunA. role: precursor biosynthesis (shown by activity assay); domains TunD, RmlD_sub_bind, Polysacc_synt_2
- tunB (ADP94222.1; 338 aa, + strand): tunB. role: precursor biosynthesis (shown by knock-out); domains PF04055, Fer4_12
- tunC (ADP94223.1; 318 aa, + strand): TunC
- tunD (ADP94224.1; 474 aa, + strand): TunD. predicted role: biosynthetic, additional; domains Glycos_transf_1
- tunE (ADP94225.1; 234 aa, + strand): TunE. predicted role: biosynthetic, additional; domains PIG-L
- tunF (ADP94226.1; 327 aa, + strand): tunF. role: precursor biosynthesis (shown by activity assay); domain order NAD_binding_4
- tunG (ADP94227.1; 203 aa, + strand): TunG. predicted role: biosynthetic, additional
- tunH (ADP94228.1; 515 aa, + strand): TunH
- tunI (ADP94229.1; 304 aa, + strand): TunI. predicted role: transport
- tunJ (ADP94230.1; 262 aa, + strand): TunJ
- tunK (ADP94231.1; 81 aa, + strand): TunK. predicted role: biosynthetic, additional; domain order PP-binding
- tunL (ADP94232.1; 229 aa, + strand): TunL
- tunM (ADP94233.1; 216 aa, + strand): TunM. predicted role: biosynthetic, additional; domain order oMT
- tunN (ADP94234.1; 152 aa, + strand): TunN

References: PMID 22717438